MNXR114206: reaction in the MetaNetX namespace

Reaction: tabtoxinine beta-lactam = tabtoxinine-delta-lactam
Mass and charge balanced.
Compounds:
- tabtoxinine beta-lactam (MNXM147321; chebi:156430), C7H12N2O4, charge 0, SMILES N[C@@H](CC[C@]1(O)CNC1=O)C(=O)O
- tabtoxinine-delta-lactam (MNXM149203; chebi:133888), C7H12N2O4, charge 0, SMILES NC[C@@]1(O)CC[C@@H](C(=O)O)NC1=O

The same reaction in each source database:
- KEGG R10894: Tabtoxinine-beta-lactam <=> Tabtoxinine-delta-lactam
- MetaCyc RXN-19258: tabtoxinine-beta-lactam => tabtoxinine-delta-lactam
- ModelSEED rxn44839: tabtoxinine-beta-lactam = (2S,5S)-5-(aminomethyl)-5-hydroxy-6-oxopiperidine-2-carboxylate
